Developmental Cell Lineages of the Exocrine Pancreas

Organism: Homo sapiens
Source: Reactome R-HSA-9820448

The pancreas is a combined endocrine and exocrine gland that develops from an outgrowth of the primitive foregut and is closely associated with the upper duodenum (Liggitt and Dintzis, “Pancreas”, pp. 241-250). The exocrine pancreas, which comprises more than 95% of the pancreas mass, consists of lobules formed by tubuloacinar glands that are built by two main cell types: acinar cells, which synthesize and secrete digestive enzymes, and ductal cells, which line the ducts extending throughout the pancreas to the duodenum. A third cell type, centroacinar cells, is rare and has been characterized in mouse, but human studies have been inconclusive (Liggitt and Dintzis, “Pancreas”, pp. 241-250). The majority of single-cell omics data is restricted to pancreatic Langerhans islet cells due to difficulties in maintaining the integrity of ductal and acinar cells during pancreas dissociation (reviewed in Alvarez Fallas et al. 2021).
During embryonic development, primary multipotent pancreatic progenitor cells (MPCs) that originate from the definitive endoderm-derived foregut endoderm, form ventral and dorsal pancreatic buds (reviewed in Jennings et al. 2015, Tritschler et al. 2017, Alvarez Fallas et al. 2021). All adult pancreatic cell types are derived from the MPCs (Tritschler et al. 2017, Alvarez Fallas et al. 2021).
Acinar cells are large pyramidal secretory epithelial cells that surround the lumen, thus forming an acinus (Liggitt and Dintzis, “Pancreas”, pp. 241-250). Acinar cells have prominent endoplasmic reticulum and Golgi networks, and their cytoplasm contains a large number of secretory zymogen granules, filled with different digestive enzymes, that are clustered in the vicinity of the apical surface (Liggitt and Dintzis, “Pancreas”, pp. 241-250). At the surface of the lumen, acinar cells are attached by apical tight junctions, while their basal surface is associated with the basal lamina (Liggitt and Dintzis, “Pancreas”, pp. 241-250). Centroacinar cells, characterized in rodents, are clear-staining spindle-shaped cells continuous with the lumen of intercalated pancreatic ducts (Liggitt and Dintzis, “Pancreas”, pp. 241-250).
Ductal epithelial cells line the pancreatic ducts in a single layer, changing the shape as ducts increase in size from cuboidal, through low columnar, to high columnar epithelium (Liggitt and Dintzis, “Pancreas”, pp. 241-250). Ductal epithelial cells may have cilia or microvilli on their apical surface (Liggitt and Dintzis, “Pancreas”, pp. 241-250). Besides ductal epithelial cells, main pancreatic ducts sometimes include goblet cells (Liggitt and Dintzis, “Pancreas”, pp. 241-250).
Either acinar or ductal cells are thought to give rise to pancreatic ductal adenocarcinoma (PDAC) (reviewed in Alvarez Fallas et al. 2021). Ductal cell-derived PDAC is thought to be more aggressive and is characterized by activating KRAS mutations and loss-of-function of TP53, FBXW7 or PTEN (reviewed in Alvarez Fallas et al. 2021). Acinar cell-derived PDAC is thought to have a slower progression, and to frequently present as pancreatic intraepithelial neoplasia (reviewed in Alvarez Fallas et al. 2021).
References, PMID: 26395141, 28951822, 34543699

Parent pathway: Developmental Cell Lineages
Contains the pathways:
- Developmental Lineage of Multipotent Pancreatic Progenitor Cells
- Developmental Lineage of Pancreatic Acinar Cells
- Developmental Lineage of Pancreatic Ductal Cells

Participating genes (sub-pathways included) (18): EGF, FGF10, FGF2, FGF4, FGF7, FN1, LAMA1, LAMA2, LAMA3, LAMA4, LAMA5, LAMB1, LAMB2, LAMB3, LAMC1, LAMC2, LAMC3, VTN